Organism: Homo sapiens

Regulation collected from pathway and interaction resources:
1. AR (Androgen receptor) regulates transcription of [this gene product] [HTRIdb; PMID 20610535]

Intercellular roles and location: intracellular, transmembrane

Target: TMEM250
Identifier: H0YL14
Protein name: Transmembrane protein 250